Pathway: glycogen biosynthesis
Organism: Shigella dysenteriae serotype 1 (strain Sd197)

Class: Glycan biosynthesis

Member: Glycogen synthase, gene glgA (SDY_3575), UniProt Q32AV6, EC 2.4.1.21
  [(1->4)-alpha-D-glucosyl](n) + ADP-alpha-D-glucose = [(1->4)-alpha-D-glucosyl](n+1) + ADP + H(+) [RHEA:18189]
  Evidence for the pathway: by sequence model
Member: 1,4-alpha-glucan branching enzyme GlgB, gene glgB (SDY_3578), UniProt Q32AV3, EC 2.4.1.18
  Transfers a segment of a (1->4)-alpha-D-glucan chain to a primary hydroxy group in a similar glucan chain.
  Function: Catalyzes the formation of the alpha-1,6-glucosidic linkages in glycogen by scission of a 1,4-alpha-linked oligosaccharide from growing alpha-1,4-glucan chains and the subsequent attachment of the oligosaccharide to the alpha-1,6 position.
  Evidence for the pathway: by sequence model
Member: Glucose-1-phosphate adenylyltransferase, gene glgC (SDY_3576), UniProt Q32AV5, EC 2.7.7.27
  alpha-D-glucose 1-phosphate + ATP + H(+) = ADP-alpha-D-glucose + diphosphate [RHEA:12120]
  Regulation: Allosterically activated by fructose-1,6-bisphosphate (F16BP) and inhibited by AMP.
  Function: Involved in the biosynthesis of ADP-glucose, a building block required for the elongation reactions to produce glycogen. Catalyzes the reaction between ATP and alpha-D-glucose 1-phosphate (G1P) to produce pyrophosphate and ADP-Glc.
  Evidence for the pathway: by sequence model
